Target: TRIM66
Organism: Homo sapiens
Identifier: O15016
Protein name: Tripartite motif-containing protein 66

Regulation collected from pathway and interaction resources:
1. AR (Androgen receptor) regulates transcription of TRIM66 [HTRIdb; PMID 20610535]
2. hsa-miR-625 targets the mRNA of TRIM66 [miRTarBase; PMID 35733786]

Intercellular roles and location: intracellular, receptor